A mathematical model


Rules and equations
- d(E_membrane)/dt = (-i_tot) / C
- d(dL)/dt = (dL_infinity - dL) / tau_dL
- d(fL)/dt = (fL_infinity - fL) / tau_fL
- d(fL2)/dt = alpha_fL2 * (1 - fL2) - beta_fL2 * Cai_L_type_calcium_current_f2_gate * fL2
- d(dT)/dt = (dT_infinity - dT) / tau_dT
- d(fT)/dt = (fT_infinity - fT) / tau_fT
- d(m)/dt = alpha_m * (1 - m) - beta_m * m
- d(h)/dt = alpha_h * (1 - h) - beta_h * h
- d(x)/dt = (x_infinity - x) / tau_x
- d(y)/dt = alpha_y * (1 - y) - beta_y * y
- d(Nai)/dt = (-1) * (i_bNa + i_fNa + i_Na + 3 * i_p + 3 * i_NaCa + i_KNa) / (F * 1 * V_i)
- d(Nao)/dt = 1 * (i_bNa + i_fNa + i_Na + 3 * i_p + 3 * i_NaCa + i_KNa) / (F * 1 * V_e) + (Nab - Nao) / tau_b
- d(Ki)/dt = (-1) * (i_KK + i_fK - 2 * i_p + i_bK) / (F * 1 * V_i)
- d(Ko)/dt = 1 * (i_KK + i_fK - 2 * i_p + i_bK) / (F * 1 * V_e) + (Kb - Ko) / tau_b
- d(Cai_ion_concentrations)/dt = (-1) * (i_CaL + i_CaT - 2 * i_NaCa + i_up + -i_rel) / (2 * F * 1 * V_i)
- d(Cao)/dt = 1 * (i_CaL + i_CaT - 2 * i_NaCa) / (2 * F * 1 * V_e) + (Cab - Cao) / tau_b
- d(Caup)/dt = 1 * (i_up - i_tr) / (2 * 1 * V_up * F)
- d(Carel)/dt = 1 * (i_tr - i_rel) / (2 * 1 * V_rel * F)
- E_Ca = R * T / (2 * F) * ln(Cao / Cai_ion_concentrations)
- E_Na = R * T / F * ln(Nao / Nai)
- E_K = R * T / F * ln(Ko / Ki)
- i_CaL = g_CaL * dL * fL * fL2 * (E_membrane - E_Ca + 75)
- dL_infinity = 1 / (1 + exp((E_L_type_calcium_current_d_gate + 6.6) / (-6.6)))
- fL_infinity = 1 / (1 + exp((E_L_type_calcium_current_f_gate + 25) / 6))
- tau_fL = 0.031 + 1 / (1 + exp((E_L_type_calcium_current_f_gate + 37.6) / 8.1))
- i_CaT = g_CaT * dT * fT * (E_membrane - E_Ca + 75)
- dT_infinity = 1 / (1 + exp((E_T_type_calcium_current_d_gate + 23) / (-6.1)))
- tau_dT = 0.0006 + 0.0054 / (1 + exp(0.03 * (E_T_type_calcium_current_d_gate + 100)))
- fT_infinity = 1 / (1 + exp((E_T_type_calcium_current_f_gate + 75) / 6.6))
- tau_fT = 0.001 + 0.04 / (1 + exp(0.08 * (E_T_type_calcium_current_f_gate + 65)))
- i_Na = g_Na * m^3 * h * (E_membrane - E_Na)
- alpha_m = 200 * (E_fast_sodium_current_m_gate + 34.3) / (1 - exp((-0.09) * (E_fast_sodium_current_m_gate + 34.3)))
- beta_m = 8000 * exp((-0.15) * (E_fast_sodium_current_m_gate + 56.2))
- alpha_h = 32.4 * exp((-0.14) * (E_fast_sodium_current_h_gate + 93.4))
- beta_h = 709 / (1 + 4.2 * exp((-0.06) * (E_fast_sodium_current_h_gate + 45.4)))
- i_KK = x * Kk * (Ko / 1)^0.59 * (Ki - Ko * exp((-E_membrane) * F / (R * T)))
- i_KNa = x * Kk * P_KNa * (Ko / 1)^0.59 * (Nai - Nao * exp((-E_membrane) * F / (R * T)))
- i_K = i_KK + i_KNa
- x_infinity = 1 / (1 + exp((E_delayed_rectifying_potassium_current_x_gate + 25.1) / (-7.4)))
- tau_x = 1 / (17 * exp(0.0398 * E_delayed_rectifying_potassium_current_x_gate) + 0.211 * exp((-0.051) * E_delayed_rectifying_potassium_current_x_gate))
- i_fNa = y * Ko^1.83 / (Ko^1.83 + Kmf^1.83) * g_fNa * (E_membrane - E_Na)
- i_fK = y * Ko^1.83 / (Ko^1.83 + Kmf^1.83) * g_fK * (E_membrane - E_K)
- i_f = i_fK + i_fNa
- alpha_y = 0.36 * (E_hyperpolarising_activated_current_y_gate + 137.8) / (exp(0.066 * (E_hyperpolarising_activated_current_y_gate + 137.8)) - 1)
- beta_y = 0.1 * (E_hyperpolarising_activated_current_y_gate + 76.3) / (1 - exp((-0.21) * (E_hyperpolarising_activated_current_y_gate + 76.3)))
- i_p = i_pmax * Nai / (Nai + KmNa) * Ko / (Ko + KmK) * (1 - ((E_membrane - 40) / 211)^2)
- do = 1 + Cao / Kco + Cao / Kco * exp(Qco * E_membrane * F / (R * T)) + Nao / K1no + Nao^2 / (K1no * K2no) + Nao^3 / (K1no * K2no * K3no)
- k32 = exp(Qn * E_membrane * F / (2 * R * T))
- k23 = (Nao^2 / (K1no * K2no) + Nao^3 / (K1no * K2no * K3no)) * exp((-Qn) * E_membrane * F / (2 * R * T)) / do
- k21 = Cao / Kco * exp((-Qco) * E_membrane * F / (R * T)) / do
- k34 = Nao / (K3no + Nao)
- di = 1 + Cai_ion_concentrations / Kci + Cai_ion_concentrations / Kci * exp((-Qci) * E_membrane * F / (R * T)) + Cai_ion_concentrations * Nai / (Kci * Kcni) + Nai / K1ni + Nai^2 / (K1ni * K2ni) + Nai^3 / (K1ni * K2ni * K3ni)
- k41 = exp((-Qn) * E_membrane * F / (2 * R * T))
- k14 = (Nai^2 / (K1ni * K2ni) + Nai^3 / (K1ni * K2ni * K3ni)) * exp(Qn * E_membrane * F / (2 * R * T)) / di
- k12 = Cai_ion_concentrations / Kci * exp((-Qci) * E_membrane * F / (R * T)) / di
- k43 = Nai / (K3ni + Nai)
- x1 = k41 * k34 * (k23 + k21) + k21 * k32 * (k43 + k41)
- x2 = k32 * k43 * (k14 + k12) + k41 * k12 * (k34 + k32)
- x3 = k14 * k43 * (k23 + k21) + k12 * k23 * (k43 + k41)
- x4 = k23 * k34 * (k14 + k12) + k14 * k21 * (k34 + k32)
- i_NaCa = kNaCa * (x2 * k21 - x1 * k12) / (x1 + x2 + x3 + x4)
- i_bNa = g_Nab * (E_membrane - E_Na)
- i_bK = KbK * (Ko / 1)^0.41 * (Ki - Ko * exp((-E_membrane) * F / (R * T)))
- V_rel = 0.006 * V_i
- V_up = 0.014 * V_i
- i_up = i_up_max * Cai_ion_concentrations^2 / (Cai_ion_concentrations^2 + KmCaup^2)
- i_tr = 2 * 1 * V_rel * F / (1 * tau_tr) * Caup
- i_rel = 2 * 1 * V_rel * F / (1 * tau_rel) * Carel * Cai_ion_concentrations^2 / (Cai_ion_concentrations^2 + KmCarel^2)
- V_e = 0.2 * V_i
- i_tot = i_CaL + i_CaT + i_Na + i_K + i_f + i_p + i_NaCa + i_bNa + i_bK

Parameters
R = 8314.47 joule per kilomole kelvin; T = 310 kelvin; F = 96485.3 coulomb per mole; E_membrane (E) = -64.9 millivolt; C = 3.2e-05 nanoF; g_CaL = 0.4 nanoS; dL = 0.0001; tau_dL = 0.002 second; E_L_type_calcium_current_d_gate (E) millivolt; time_L_type_calcium_current_d_gate (time) second; fL = 0.1505; E_L_type_calcium_current_f_gate (E) millivolt
time_L_type_calcium_current_f_gate (time) second; fL2 = 0.219; alpha_fL2 = 3 per second; beta_fL2 = 40000 per millimolar second; E_L_type_calcium_current_f2_gate (E) millivolt; Cai_L_type_calcium_current_f2_gate (Cai) millimolar; time_L_type_calcium_current_f2_gate (time) second; g_CaT = 0.085 nanoS; dT = 0.001; E_T_type_calcium_current_d_gate (E) millivolt; time_T_type_calcium_current_d_gate (time) second; fT = 0.1328
E_T_type_calcium_current_f_gate (E) millivolt; time_T_type_calcium_current_f_gate (time) second; g_Na = 0.25 nanoS; m = 0.0139; E_fast_sodium_current_m_gate (E) millivolt; time_fast_sodium_current_m_gate (time) second; h = 0.0087; E_fast_sodium_current_h_gate (E) millivolt; time_fast_sodium_current_h_gate (time) second; Kk = 0.00026 picoA per millimolar; P_KNa = 0.035; x = 0.5682
E_delayed_rectifying_potassium_current_x_gate (E) millivolt; time_delayed_rectifying_potassium_current_x_gate (time) second; Kmf = 10.3 millimolar; g_fNa = 0.0081 nanoS; g_fK = 0.0135 nanoS; y = 0.0287; E_hyperpolarising_activated_current_y_gate (E) millivolt; time_hyperpolarising_activated_current_y_gate (time) second; KmNa = 40 millimolar; KmK = 1 millimolar; i_pmax = 0.226 picoA; kNaCa = 4 picoA
Qci = 0.1369; Qn = 0.4315; Qco = 0; K3ni = 26.44 millimolar; Kci = 0.0207 millimolar; K1ni = 395.3 millimolar; K2ni = 2.289 millimolar; Kcni = 26.44 millimolar; K3no = 4.663 millimolar; K1no = 1628 millimolar; K2no = 561.4 millimolar; Kco = 3.663 millimolar
g_Nab = 0.00024 nanoS; KbK = 7e-05 picoA per millimolar; i_up_max = 0.0212 picoA; KmCaup = 0.0005 millimolar; KmCarel = 0.001 millimolar; tau_rel = 0.005 second; tau_tr = 0.4 second; Cai_ion_concentrations (Cai) = 3.4e-05 millimolar; Cao = 2.0004 millimolar; Caup = 0.5832 millimolar; Carel = 0.1101 millimolar; Nai = 7.4994 millimolar
Nao = 139.993 millimolar; Ki = 140.007 millimolar; Ko = 5.4243 millimolar; V_i = 2.5e-06 microlitre; tau_b = 0.1 second; Nab = 140 millimolar; Cab = 2 millimolar; Kb = 5.4 millimolar

This is Dokos1996_SinoatrialNode (BioModels MODEL0912503622).

Publication: PMID 8869126

This a model from the article:
Ion currents underlying sinoatrial node pacemaker activity: a new single cell mathematical model.
Dokos S, Celler B, Lovell N. J Theor Biol 1996 Aug 7;181(3):245-72 8869126 ,
Abstract:
The ionic currents underlying autorhythmicity of the mammalian sinoatrial node and their wider contribution to each phase of the action potential have been investigated in this study using a new single cell mathematical model. The new model provides a review and update of existing formulations of sinoatrial node membrane currents, derived from a wide range of electrophysiological data available in the literature. Simulations of spontaneous activity suggest that the dominant mechanism underlying pacemaker depolarisation is the inward background Na+ current, ib,Na. In contrast to previous models, the decay of the delayed rectifying K+ current, iK, was insignificant during this phase. Despite the presence of a pseudo-outward background current throughout the pacemaker range of potentials (Na-K pump+leak currents), the hyperpolarisation-activated current i(f) was not essential to pacemaker activity. A closer inspection of the current-voltage characteristics of the model revealed that the "instantaneous" time-independent current was inward for holding potentials in the pacemaker range, which rapidly became outward within 2 ms due to the inactivation of the L-type Ca2+ current, iCa,L. This suggests that reports in the literature in which the net background current is outward throughout the pacemaker range of potentials may be exaggerated. The magnitudes of the action potential overshoot and the maximum diastolic potential were determined largely by the reversal potentials of iCa,L and iK respectively. The action potential was sustained by the incomplete deactivation of iCa,L and the Na-Ca exchanger, iNaCa. Despite the incorporation of "square-root" activation by [K]o of all K+ currents, the model was unable to correctly simulate the response to elevated [K]o.
This model was taken from the CellML repository and automatically converted to SBML.
The original model was: Dokos S, Celler B, Lovell N. (1996) - version06
The original CellML model was created by:
Lloyd, Catherine, May
The University of Auckland
The Bioengineering Institute